MIR98 (Homo sapiens): relations recorded in Comparative Toxicogenomics Database
Pathway Commons computed the links between genes from records about chemicals. Many just mean that two genes share a chemical or a treatment in the cited papers.

MIR98 catalyses a step that follows the step catalysed by SLC31A1 [PMID 25594011, 27270317].
MIR98 is affected by (-)-epigallocatechin 3-gallate [PMID 27270317]; 17beta-hydroxy-5alpha-androstan-3-one [PMID 25846647]; 2,3,7,8-tetrachlorodibenzodioxine [PMID 30096437]; Arsenic Trioxide [PMID 22072212]; Lactic Acid [PMID 30851411]; Nicotine [PMID 33082140]; Radon [PMID 23294299]; Resveratrol [PMID 25605016]; acrolein [PMID 24812010]; benzo[a]pyrene [PMID 27901495]; chenodeoxycholic acid [PMID 27174168]; cisplatin [PMID 21274007]; formaldehyde [PMID 21147603]; hydrogen peroxide [PMID 26339600]; manganese(II) chloride [PMID 28986288]; paraquat [PMID 25314302]; sodium arsenite [PMID 24431212, 34032870].